Participants:
- L-prolinylglycine [L-prolinylglycine zwitterion]: CHEBI:61696; formula C7H12N2O3, charge 0; SMILES O=C([O-])CNC(=O)[C@@H]1CCC[NH2+]1
- H2O [water]: CHEBI:15377; formula H2O, charge 0; SMILES O
- L-proline [L-proline zwitterion]: CHEBI:60039; formula C5H9NO2, charge 0; SMILES O=C([O-])[C@@H]1CCC[NH2+]1
- glycine [glycine zwitterion]: CHEBI:57305; formula C2H5NO2, charge 0; SMILES [NH3+]CC(=O)[O-]
Reaction SMILES (left to right): O=C([O-])CNC(=O)[C@@H]1CCC[NH2+]1.[H]O[H]>>O=C([O-])[C@@H]1CCC[NH2+]1.[NH3+]CC(=O)[O-]
Status: approved, chemically balanced.

Literature: PMID:1702779

These participants make up RHEA:28799: L-prolinylglycine + H2O = L-proline + glycine
